Relations of Homo sapiens COL21A1 in Comparative Toxicogenomics Database, through Pathway Commons
Pathway Commons computed the links between genes from records about chemicals. Many just mean that two genes share a chemical or a treatment in the cited papers.

COL21A1 has its expression controlled by INS [PMID 28628672]; NOG [PMID 27188386]; TGFB1 [PMID 30165855].
COL21A1 is affected by 17beta-estradiol [PMID 30165855]; 2,3,7,8-tetrachlorodibenzodioxine [PMID 20106945]; 3-isobutyl-1-methyl-7H-xanthine [PMID 28628672]; 4,4'-sulfonyldiphenol [PMID 28628672]; Arsenic [PMID 25304211]; Arsenic Trioxide [PMID 15894607]; CGP 52608 [PMID 28238834]; Enterolactone [PMID 19167446]; N(alpha)-methyl-L-tryptophan [PMID 31054353]; Resveratrol [PMID 19167446]; S-(1,2-dichlorovinyl)-L-cysteine [PMID 35811015]; aflatoxin B1 [PMID 27153756]; all-trans-retinoic acid [PMID 15894607]; belinostat [PMID 26272509]; benzo[a]pyrene [PMID 27901495]; bisphenol A [PMID 31601247]; butanal [PMID 26079696]; cadmium atom [PMID 35301059]; coumestrol [PMID 19167446]; dexamethasone [PMID 28628672]; dorsomorphin [PMID 27188386]; doxorubicin [PMID 29803840]; entinostat [PMID 26272509, 27188386]; indometacin [PMID 28628672]; lipopolysaccharide [PMID 35811015].
COL21A1 is affected by methylmercury chloride [PMID 23179753]; nickel atom [PMID 24768652, 25583101]; ochratoxin A [PMID 30559759]; panobinostat [PMID 27188386]; paracetamol [PMID 29067470]; phenylmercury acetate [PMID 26272509, 27188386]; silicon dioxide [PMID 23806026, 25895662]; silver molecular entity [PMID 29703973]; thimerosal [PMID 16870260]; trichostatin A [PMID 24935251, 26272509, 27188386]; triclosan [PMID 30510588]; valproic acid [PMID 23179753, 24383497, 24935251, 26272509, 27188386, 28001369 and 1 more]; vorinostat [PMID 26272509].
COL21A1 is in a complex with RORA.